EC 1.5.1.29: FMN reductase (BRENDA)
Class: Oxidoreductases > Acting on the CH-NH group of donors > With NAD+ or NADP+ as acceptor
deleted, now covered by EC 1.5.1.38 [FMN reductase (NADPH)], EC 1.5.1.39 [FMN reductase [NAD(P)H])], EC 1.5.1.41 (riboflavin reductase [NAD(P)H])